Endoplasmic Reticulum Stress Induces ROS Production and Activates NLRP3 Inflammasome Via the PERK-CHOP Signaling Pathway in Dry Eye Disease
Endoplasmic Reticulum Stress Induces ROS Production and Activates NLRP3 Inflammasome Via the PERK-CHOP Signaling Pathway in Dry Eye Disease. Zhiwei Zha, et al. Invest Ophthalmol Vis Sci. 2024 Dec;65(14). PMC11668352, F7

Hypertonic-induced ER stress increases ROS production, augments the PERK-CHOP pathway of terminal-UPR and ultimately triggers activation of TXNIP/NLRP3 in corneal epithelial cells

Candidate Homo sapiens genes, from OCR of the figure and alias matching: ATF4, TXNIP, NLRP3, ATF6
